Curated chemical-gene interactions, Comparative Toxicogenomics Database
Organism: organism not stated

The compound analog results in increased cleavage of protein:
- PARP1 (PMID 23147571)

Interactions in context:
- the compound analog results in increased expression of and results in increased cleavage of RIPK1 protein (PMID 23147571)

Compound: Guanidines (MeSH D006146)
